Phosphatidylinositol-5-phosphate 4-kinase type-2 beta (gene PIP4K2B, UniProt P78356, HMDBP01354, locus 17q12); also called 1-phosphatidylinositol-5-phosphate 4-kinase 2-beta, Diphosphoinositide kinase 2-beta, PI(5)P 4-kinase type II beta, PIP4KII-beta, Phosphatidylinositol-5-phosphate 4-kinase type II beta, PtdIns(5)P-4-kinase isoform 2-beta

Organism: Homo sapiens
Type: enzyme
EC: 2.7.1.149
Location: Cell membrane; Peripheral membrane protein; Peripheral membrane protein; Endoplasmic reticulum membrane
General function: Involved in phosphatidylinositol phosphate kinase activity
Specific function: Participates in the biosynthesis of phosphatidylinositol-4,5-bisphosphate
Domains: PIP5K (PF01504)

Associated metabolites:
Adenosine triphosphate; ADP

Gene Ontology:
Function: lipid kinase activity; phosphatidylinositol phosphate kinase activity; catalytic activity; transferase activity, transferring phosphorus-containing groups; kinase activity; transferase activity
Process: glycerophospholipid metabolic process; metabolic process; phosphatidylinositol metabolic process; phosphoinositide metabolic process; phospholipid metabolic process; organophosphate metabolic process

References:
PMID 15489334, PMID 19608861, PMID 18691976, PMID 19369195, PMID 18083107, PMID 9038203, PMID 9753329